MNXR167497: reaction in the MetaNetX namespace

Reaction: (9Z)-octadecenoate (MNXM1364393) + 2-(9Z-octadecenoyl)-3-hexadecanoyl-sn-glycerol (MNXM1368172) + H(+) (MNXM1) = 1,2-di-(9Z)-octadecenoyl-3-hexadecanoyl-sn-glycerol (MNXM728552) + H2O (WATER)
Mass and charge balanced.
Compounds:
- (9Z)-octadecenoate (MNXM1364393; chebi:30823), C18H33O2, charge -1, SMILES CCCCCCCC/C=C\CCCCCCCC(=O)[O-]
- 2-(9Z-octadecenoyl)-3-hexadecanoyl-sn-glycerol (MNXM1368172; chebi:75546), C37H70O5, charge 0, SMILES CCCCCCCC/C=C\CCCCCCCC(=O)O[C@H](CO)COC(=O)CCCCCCCCCCCCCCC
- H(+) (MNXM1; mnx:PROTON), H, charge 1, SMILES [H+]
- 1,2-di-(9Z)-octadecenoyl-3-hexadecanoyl-sn-glycerol (MNXM728552; chebi:75583), C55H102O6, charge 0, SMILES CCCCCCCC/C=C\CCCCCCCC(=O)OC[C@H](COC(=O)CCCCCCCCCCCCCCC)OC(=O)CCCCCCC/C=C\CCCCCCCC
- H2O (WATER; mnx:WATER), H2O, charge 0, SMILES [H]O[H]

The same reaction in each source database:
- Rhea 38643: 1,2-di-(9Z)-octadecenoyl-3-hexadecanoyl-sn-glycerol + H2O = 2-(9Z-octadecenoyl)-3-hexadecanoyl-sn-glycerol + (9Z)-octadecenoate + H(+)
